Source: MetaCyc pathway diagram

Processes:
1. D-glucarate => 5-dehydro-4-deoxy-D-glucarate + H2O
   catalysed by: GudD; GudD (needs or is activated by Mg2+) (inhibited by Co2+, L-tartrate, D-galactarate, 4-deoxy-D-glucarate, xylarohydroxamate, D-idarate, p-chloromercuriphenylsulfonate, Mn2+)
2. D-galactarate => H2O + 5-dehydro-4-deoxy-D-glucarate
   catalysed by: D-galactarate dehydratase; GarD (needs or is activated by Fe2+, 2-mercaptoethanol) (inhibited by diphosphate, cacodylate, citrate, phosphate, potassium cyanide)
3. 5-dehydro-4-deoxy-D-glucarate <=> tartronate semialdehyde + pyruvate
   catalysed by: GarL (needs or is activated by Mg2+) (inhibited by 2-keto-D-gluconate, a pentaric acid, a tetrarate, a hexuronate, KDGP, a hexaric acid, Kdo, chloride, diphosphate, EDTA, bromide, a xylarate, fluoride, hydrogen cyanide, a hexonic acid, ketodeoxyheptonate, nitrate, D-galactarate, D-glucarate, acetate)
4. NAD(P)H + H+ + tartronate semialdehyde => D-glycerate + NAD(P)+
5. D-glycerate + ATP => ADP + 2-phospho-D-glycerate + H+
   catalysed by: glycerate 2-kinase; GckA; GlxK; GarK; glycerate 2-kinase (needs or is activated by ammonium, K+)

This is the pathway superpathway of D-glucarate and D-galactarate degradation

Identifier: GLUCARGALACTSUPER-PWY
